Ugt86Dc, CG4739 gene product from transcript CG4739-RA (Drosophila melanogaster)
============================================================

Lipid-related gene in the LIPID MAPS Proteome Database (LMP009188). Gene ID 53508. UniProt Q9VGT4.

Synonyms: ['AC 006491C', 'CG4739', 'Dmel\CG4739']
Map Location: 86D5-86D5
Similarity: Belongs to the UDP-glycosyltransferase family.
GO function: 2-hydroxyacylsphingosine 1-beta-galactosyltransferase activity (IEA); glucuronosyltransferase activity (ISS)
Domains: UDP-glucuronosyl/UDP-glucosyltransferase